AT3G57170, N-acetylglucosaminyl transferase component family protein / Gpi1 family protein (Arabidopsis thaliana)
============================================================

Lipid-related gene in the LIPID MAPS Proteome Database (LMP010642). Gene ID 824884. UniProt F4J262.

GO function: phosphatidylinositol N-acetylglucosaminyltransferase activity (IEA)
GO process: GPI anchor biosynthetic process (IEA)
GO component: integral component of membrane (IEA)
Domains: N-acetylglucosaminyl transferase component